Scarb1 (scavenger receptor class B, member 1)
Rattus norvegicus, PhosphoSitePlus regulatory sites

Protein type: Membrane protein, integral; Membrane protein, multi-pass; Receptor, misc.
UniProt: P97943

Modified sites with a known effect (3):
- S496 phosphorylation: AYSESLMsPAAKGTV | function: intracellular localization | note: cAMP stimulated selective HDL-CE uptake, SCARB1-mediated and HDL-supported steroid production, nuclear localization to cytoplasm after cAMP stimulation | PMID 26567857
- K500 ubiquitylation: SLMSPAAkGTVLQEA | function: protein degradation | PMID 28669731
- K508 ubiquitylation: GTVLQEAkL______ | function: protein degradation | PMID 28669731
